Organism: Homo sapiens
EC: 3.4.22.52
Location: Cell membrane; Cytoplasm
General function: Involved in calcium-dependent cysteine-type endopeptidase activity
Specific function: Calcium-regulated non-lysosomal thiol-protease which catalyze limited proteolysis of substrates involved in cytoskeletal remodeling and signal transduction
Domains: Calpain_III (PF01067), Peptidase_C2 (PF00648)

Associated metabolites
Calcium

Gene Ontology
Component: intracellular; cell part
Function: cation binding; calcium-dependent cysteine-type endopeptidase activity; cysteine-type endopeptidase activity; endopeptidase activity; peptidase activity, acting on l-amino acid peptides; peptidase activity; calcium ion binding; hydrolase activity; catalytic activity; binding; metal ion binding; ion binding
Process: macromolecule metabolic process; metabolic process; protein metabolic process; proteolysis

References
PMID 15489334, PMID 19608861, PMID 3017764, PMID 2400579

Protein: Calpain-1 catalytic subunit (gene CAPN1, UniProt P07384, HMDBP07544, locus 11q13); also called CANP 1, Calcium-activated neutral proteinase 1, Calpain mu-type, Calpain-1 large subunit, Cell proliferation-inducing gene 30 protein, Micromolar-calpain, muCANP